Caption: The GSH pathway, including points of interaction with glycolysis and PPP, is illustrated in the middle. Each inset figure displays levels of a different biochemical identified by metabolomic analysis (metabolite name above graphs). The Y-axes are in normalized expression units, while the X-axes represent days of storage. Each data point represents 3–12 units +/− SD.
Paper: Metabolomics of AS-1 RBC storage. John D. Roback, et al. Transfus Med Rev. ;28(2):41-55. PMC4004680, F3
Pathway figure: Metabolomics of AS-1 RBC storage
